Pathway figure: Proposed overview of HCMV-mediated modulation of the immune landscape to promote ovarian cancer (OC) progression
Paper: HCMV as an Oncomodulatory Virus in Ovarian Cancer: Implications of Viral Strain Heterogeneity, Immunomodulation, and Inflammation on the Tumour Microenvironment and Ovarian Cancer Progression. Chrissie Giatrakis, et al. Biomolecules. 2025 Dec;15(12). PMC12731041, F2
Candidate Homo sapiens genes, from OCR of the figure and alias matching: PDGFRA, THY1, EPHA2, MDM2, MTOR, HLA-E, MYC, EZH2, STAT3, TAM

Caption: Proposed overview of HCMV-mediated modulation of the immune landscape to promote ovarian cancer (OC) progression. It is hypothesised that HCMV infection activates multiple interconnected pathways that can promote tumour growth, survival, and immune evasion in OC. Upon viral entry, HCMV proteins can activate the PI3K/Akt/mTOR signalling cascade, leading to enhanced cell survival and proliferation. This promotes programmed death ligand 1 (PD-L1) expression and immunosuppressive cytokine production (such as transforming growth factor-beta, TGF-β, and interleukin-10, IL-10). HCMV also promotes epigenetic reprogramming via the Myc/enhancer of zeste homologue 2 (EZH2) axis via the activation of mTOR [7]. This axis promotes the silencing of tumour-suppressor genes and loss of differentiation programmes, contributing to oncogenesis and EMT in OC [21,31]. The viral G protein-coupled receptor US28 constitutively activates NF-κB signalling and stimulates interleukin-6 (IL-6) production, which activates the JAK/STAT3 pathway via the IL-6 receptor (IL-6R) [7]. HCMV infection may also remodel the OC immune tumour microenvironment (TME) by promoting M1-to-M2 tumour-associated macrophage (TAM) polarisation, inhibiting T-cell, cytotoxic T lymphocytes (CTLs) and natural killer (NK) cell function through multiple mechanisms (pUL18, cmvIL-10 (viral Il-10 homologue), and human leukocyte antigen-E (HLA-E) upregulation), and downregulating class I and II major histocompatibility complex (MHC-I and MHC-II) presentation. Collectively, HCMV may exploit pro-inflammatory and immunosuppressive signalling to create a permissive environment for tumour progression, metastasis, and treatment resistance in OC. Adapted from sources [7,35]. Created in https://BioRender.com
